Published model iCR744: Metal Respiration
Organism: an organism that the file does not name
1 reaction.
The model file names no subsystems; reactions are grouped by the subsystem or pathway that their identifiers have in BiGG, VMH, KEGG or MetaCyc, so a group may be only a fragment of its pathway.

- fe3 [extracellular] + focytcc [cytoplasm] -> fe2 [extracellular] + ficytcc [cytoplasm]. Fe (III) Reductase: G sulfurreducens, no gene assigned.